Lipopolysaccharide biosynthesis in Aliivibrio fischeri (strain MJ11) (Vibrio fischeri)

Class: Bacterial outer membrane biogenesis

Member: 2-dehydro-3-deoxyphosphooctonate aldolase, gene kdsA (VFMJ11_0808), UniProt B5FBX4, EC 2.5.1.55
  D-arabinose 5-phosphate + phosphoenolpyruvate + H2O = 3-deoxy-alpha-D-manno-2-octulosonate-8-phosphate + phosphate [RHEA:14053]
  Location: Cytoplasm
  Evidence for the pathway: by sequence model
Member: 3-deoxy-manno-octulosonate cytidylyltransferase, gene kdsB (VFMJ11_A0476), UniProt B5ETK7, EC 2.7.7.38
  3-deoxy-alpha-D-manno-oct-2-ulosonate + CTP = CMP-3-deoxy-beta-D-manno-octulosonate + diphosphate [RHEA:23448]
  Location: Cytoplasm
  Evidence for the pathway: by sequence model
